Olfr1295 (MGI:MGI:3031129)
Organism: Mus musculus
Type: Gene Ontology causal activity model

Annotated activities:
- Or4k45 acts causally upstream of or within G protein-coupled receptor signaling pathway [PMID 14611657]
- Or4k45 acts causally upstream of or within sensory perception of smell [PMID 14611657]
- Or4k45 has olfactory receptor activity [PMID 14611657]
Other statements:
- Or4k45 (located in membrane) [PMID 14611657]